Relations of Homo sapiens GPRC5A in PhosphoSitePlus, through Pathway Commons

GPRC5A has its phosphorylation controlled by EGFR [PMID 15951569, 17016520, 17389395, 18083107, 18180459, 18452278 and 23 more].